Regulon: AT-GTL1 regulon
Species: Arabidopsis thaliana
Database: ATRM (Arabidopsis Transcriptional Regulatory Map)
Regulator gene: AT1G33240, GT-2-like 1

Repressed targets (1):
- SDD1 (AT1G04110), Subtilase family protein: PMID 21169508
